RHEA:65272: chrodrimanin C + NADPH + O2 + H(+) = chrodrimanin H + NADP(+) + H2O

Left side:
- chrodrimanin C: CHEBI:156412; formula C25H32O5, charge 0; SMILES C[C@@H]1Cc2c3c(cc(O)c2C(=O)O1)O[C@@]1(C)CC[C@H]2C(C)(C)C(=O)CC[C@]2(C)[C@@H]1C3
- NADPH [NADPH(4−)]: CHEBI:57783; formula C21H26N7O17P3, charge -4; SMILES NC(=O)C1=CN([C@@H]2O[C@H](COP(=O)([O-])OP(=O)([O-])OC[C@H]3O[C@@H](n4cnc5c(N)ncnc54)[C@H](OP(=O)([O-])[O-])[C@@H]3O)[C@@H](O)[C@H]2O)C=CC1
- O2 [dioxygen]: CHEBI:15379; formula O2, charge 0; SMILES O=O
- H(+) [hydron]: CHEBI:15378; formula H, charge 1; SMILES [H+]
Right side:
- chrodrimanin H: CHEBI:156416; formula C25H32O6, charge 0; SMILES C[C@@H]1Cc2c3c(cc(O)c2C(=O)O1)O[C@@]1(C)[C@@H](O)C[C@H]2C(C)(C)C(=O)CC[C@]2(C)[C@@H]1C3
- NADP(+) [NADP(3−)]: CHEBI:58349; formula C21H25N7O17P3, charge -3; SMILES NC(=O)c1ccc[n+]([C@@H]2O[C@H](COP(=O)([O-])OP(=O)([O-])OC[C@H]3O[C@@H](n4cnc5c(N)ncnc54)[C@H](OP(=O)([O-])[O-])[C@@H]3O)[C@@H](O)[C@H]2O)c1
- H2O [water]: CHEBI:15377; formula H2O, charge 0; SMILES O
Reaction SMILES (left to right): [H][C@@]12CC3=C4C[C@@H](C)OC(=O)C4=C(O)C=C3O[C@@]1(C)CC[C@@]1([H])C(C)(C)C(=O)CC[C@]21C.NC(=O)C1=CN([C@@H]2O[C@H](COP(=O)([O-])OP(=O)([O-])OC[C@H]3O[C@@H](N4C=NC5=C4N=CN=C5N)[C@H](OP(=O)([O-])[O-])[C@@H]3O)[C@@H](O)[C@H]2O)C=CC1.O=O.[H+]>>[H][C@@]12CC3=C4C[C@@H](C)OC(=O)C4=C(O)C=C3O[C@@]1(C)[C@@H](O)C[C@@]1([H])C(C)(C)C(=O)CC[C@]21C.NC(=O)C1=CC=C[N+]([C@@H]2O[C@H](COP(=O)([O-])OP(=O)([O-])OC[C@H]3O[C@@H](N4C=NC5=C4N=CN=C5N)[C@H](OP(=O)([O-])[O-])[C@@H]3O)[C@@H](O)[C@H]2O)=C1.[H]O[H]
Status: approved, chemically balanced.

Enzymes curated in Swiss-Prot (1 proteins, 1 organisms):
- Talaromyces verruculosus (Penicillium verruculosum): cdmJ, Cytochrome P450 monooxygenase cdmJ (A0A3G9GNK2; physiological direction left-to-right; experimental; PMID:30417647)

Literature: PMID:30417647
